APOL6
Organism: Homo sapiens
Identifier: Q9BWW8
Protein name: Apolipoprotein L6

Regulation collected from pathway and interaction resources:
- AR (Androgen receptor) regulates transcription of APOL6 [HTRIdb; PMID 20610535]
- hsa-miR-643 targets the mRNA of APOL6 [miRTarBase; PMID 34071504]

Intercellular roles and location: ecm, intracellular, transmembrane, transmembrane predicted